Transferred to 1.14.14.98
EC 1.14.13.55
Class: Oxidoreductases > Acting on paired donors, with incorporation or reduction of molecular oxygen > With NADH or NADPH as one donor, and incorporation of one atom of oxygen into the other donor

Comment
  Transferred entry: protopine 6-monooxygenase. Now EC 1.14.14.98, protopine 6-monooxygenase

History
  EC 1.14.13.55 created 1999, deleted 2018
